# SMb20667 regulon

Organism: Azorhizobium caulinodans ORS 571
Source: RegPrecise 3
Regulator type: Transcription factor
Size: 5 genes in 2 operons
Method: comparative genomics reconstruction; positions are relative to the first gene's start codon

Regulated operons:
Operon ygbJ-ygbM-ygbK
  Sites: AAATGGCAGCGCTGCCAAAA at -125 (score 6.6); AAATGGCAGCGCTGCCAAAA at -69 (score 6.6)
  ygbJ (AZC_2777): 3-hydroxyacid dehydrogenase/reductase
  ygbM (AZC_2776): Hydroxypyruvate isomerase (EC 5.3.1.22)
  ygbK (AZC_2775): Uncharacterized protein conserved in bacteria
Operon SMb20667-ygbL
  Sites: TTTTGGCAGCGCTGCCATTT at -58 (score 6.6); TTTTGGCAGCGCTGCCATTT at -2 (score 6.6)
  SMb20667 (AZC_2778): Putative transcriptional regulator SMb20667, LacI family
  ygbL (AZC_2779): Ribulose-5-phosphate 4-epimerase and related epimerases and aldolases

Biological process: Sugar utilization
Regulator family: LacI
Regulator locus tag: AZC_2778
Regulog: SMb20667 - Rhizobiales
